Organism: Pseudomonas aeruginosa PAO1
Source: PAMDB

## Proteins
Ureidoglycolate hydrolase (allA, PA1514); allantoicase (alc, PA1515)

## Metabolites
H2O; (S)-(+)-allantoin; H+; allantoate; S-ureidoglycolate; urea; glyoxylate

## Reactions of these enzymes among the pathway's metabolites
1. allantoate + H2O => S-ureidoglycolate + urea; enzyme: allantoicase (alc)

Pathway: allantoin degradation to glyoxylate I (PWY-5694)